Variant: CD96 mutation
KEGG variant 10225v1, Homo sapiens
Type: Loss of function
Gene: CD96  T-cell surface protein tactile isoform 1 precursor

Variations:
  mutations; OmimVar: 606037

Networks:
  IgSF CAM signaling (nt06546)

Diseases:
  C syndrome (H01008)

References:
  Kaname T et al. Mutations in CD96, a member of the immunoglobulin superfamily, cause a form of the C (Opitz trigonocephaly) syndrome. Am J Hum Genet 81:835-41 (2007) doi:10.1086/522014
